Caption: Properties of the PTS chemotactic pathway. The PTS is poised far from equilibrium because of the slow dimerization of EI monomers (EID to EIM, dashed arrow), obligatory for phosphorylation by PEP. The positive chemotactic signal triggered by transport of PTS substrates (S) may originate either from a decrease in phosphorylation levels of the donor phosphorelay or from changes in metabolite levels caused by PEP consumption. It may act on CheA, CheZ, CheY.P, or the motor switch (boxed items). The present study sought to distinguish between these possibilities. The analysis of mutant responses showed that the PTS signal acted solely to inhibit MCP-bound CheA. The high response sensitivity argued that it is generated by the dephosphorylation of PTS phosphorelay components, most likely EI. PEP levels decrease little, and their subsequent restoration by metabolism of d-glc (dashed arrows, small arrowheads) does not affect signaling. The response kinetics implied that signaling (gray arrows) was limited, as for periplasmic MCP ligands (L), by CheY.P dephosphorylation (i.e., kc + k−c) over most of the PTS chemotactic response range if PTS dephosphorylation kinetics were determined by the transport rate, consistent with known transport and biochemical data. Rephosphorylation of the PTS phosphorelay on withdrawal of PTS substrates will be limited by EI dimerization and may not be rapid enough to stimulate CheA (+), in contrast to withdrawal of MCP attractant ligands. Evidence for such a signal was not obtained.
Paper: Elucidation of a PTS–Carbohydrate Chemotactic Signal Pathway in Escherichia coli Using a Time-resolved Behavioral Assay. Renate Lux, et al. Mol Biol Cell. 1999 Apr;10(4):1133-1146. PMC25240, F7
Pathway figure: Properties of the PTS chemotactic pathway
